class c glutamate orphan class c orphans
Organism: Homo sapiens
Source: GPCRdb, functional category of intercellular communication
Parent category: receptor

Members (8):
- GPR156, GPR158, GPR179, GPRC5A, GPRC5B, GPRC5C, GPRC5D, GPRC6A